MNXR197488: reaction in the MetaNetX namespace

Reaction: S-adenosyl-L-homocysteine (MNXM1102167) + 3,4',5,7-tetrahydroxy-3',6-dimethoxyflavone (MNXM1370769) + H(+) (MNXM1) = S-adenosyl-L-methionine (MNXM1363767) + patuletin (MNXM95527)
Mass and charge balanced.

The same reaction in each source database:
- ModelSEED rxn44561: S-Adenosyl-L-methionine + Patuletin = S-Adenosyl-homocysteine + H+ + 3,4',5,7-tetrahydroxy-3',6-dimethoxyflavone
